L-lysine biosynthesis via DAP pathway in Pelotomaculum thermopropionicum (strain DSM 13744 / JCM 10971 / SI)

Class: Amino-acid biosynthesis

Sub-pathway: (S)-tetrahydrodipicolinate from L-aspartate
Step 3 of 4: 4-hydroxy-tetrahydrodipicolinate synthase, gene dapA (PTH_1288), UniProt A5D2Q5, EC 4.3.3.7
  L-aspartate 4-semialdehyde + pyruvate = (2S,4S)-4-hydroxy-2,3,4,5-tetrahydrodipicolinate + H2O + H(+) [RHEA:34171]
  Location: Cytoplasm
  Function: Catalyzes the condensation of (S)-aspartate-beta-semialdehyde [(S)-ASA] and pyruvate to 4-hydroxy-tetrahydrodipicolinate (HTPA).
  Evidence for the pathway: by sequence model

Sub-pathway: DL-2,6-diaminopimelate from LL-2,6-diaminopimelate
Step 1 of 1: Diaminopimelate epimerase, gene dapF (PTH_1800), UniProt A5D193, EC 5.1.1.7
  (2S,6S)-2,6-diaminopimelate = meso-2,6-diaminopimelate [RHEA:15393]
  Location: Cytoplasm
  Evidence for the pathway: by sequence model
